# Nuclear membrane;Vesicles
Organism: Homo sapiens
Source: HPA subcellular, main location

Members (13):
1. ADGRG5, CIMIP2C, KIAA1614, RAB29, RGPD1, RGPD2, RGPD3, RGPD4, RGPD6, RGPD8, STX1B, TOR1A, ZNF626